Candidate Homo sapiens genes, from OCR of the figure and alias matching: PTCH1, CDON, BOC, SUFU, SHH, HHAT, SCUBE2, DISP1, GLI2, GLI1, NANOG, SOX2, CCND1

Caption: SHH canonical signaling pathway.(A) Production and transportation of HH proteins. The precursor of HH is self-cleaved, and the HH-N is covalently modified with CLR at the C-terminus. HH-N is then further palmitoylated by HHAT on the ER membrane. After these processes, it binds to the membrane protein DISP1 on the cell surface and releases HH-N into the extracellular space. The Scube2 protein assists in the transport of HH-N in the extracellular space. (B) In the absence of SHH signaling, PTCH1 inhibits the binding of cholesterol to SMO and its surface localization, and GLI protein is phosphorylated by PKA, GSK-3β, and casein kinase 1 protein kinases, cutting off the N-terminal, mainly in the form of GLI3, inhibiting the transcription of SHH pathway genes. In the presence of SHH signaling, the binding of SHH to PTCH1 relieves the inhibition of SMO by PTCH1, resulting in the re-localization of SMO to cilia. Simultaneously, cholesterol binds to SMO, activating SMO. The activated SMO forms a complex with KIF7, which can avoid GLI phosphorylation by proteases, thereby retaining the full length and inducing GLI1. It initiates downstream signaling events and activation of Gli proteins and increases the expression of SHH pathway genes. Bcl-2: B-cell CLL/lymphoma 2; cAMP: cyclic adenosine monophosphate; CDON/BOC: CAM-related/downregulated by oncogenes/brother of CDON; CHOL: cholesterol; CK1: casein kinase 1; Disp1: dispatched RND transporter family member 1; GLI: glioma-associated oncogene; GSK-3β: glycogen synthase kinase 3β; HHAT: hedgehog acyltransferase; HH-N: N-terminal fragment; KIF7: kinesin family member 7; PKA: protein kinase A; PTCH1: patched1; Scube2: signal peptide-CUB-EGF like domain-containing protein 2; SHH: Sonic Hedgehog; Sox2: SRY-box transcription factor 2; SUFU: suppressor of fused
Paper: Research progress on the Sonic Hedgehog signaling pathway in the central nervous system: Novel insights. Nuokun Li, et al. Neural Regen Res. 2026 Jun;21(6). PMC13211838, F2
Pathway figure: SHH canonical signaling pathway
